A KEGG ortholog group

[Functional classification]
  KEGG Orthology (KO) > Brite Hierarchies > Protein families: genetic information processing > Transcription machinery
  Transcription machinery > Eukaryotic type > RNA polymerase I system > Other transcription-related factors > Transcription initiation factors

This ortholog is RNA polymerase I-specific transcription initiation factor RRN10.
KEGG ortholog K15221
Symbol: RRN10

[Genes in model organisms]
  Saccharomyces cerevisiae (budding yeast): RRN10

[References]
  Keener J et al. Reconstitution of yeast RNA polymerase I transcription in vitro from purified components. TATA-binding protein is not required for basal transcription. J Biol Chem 273:33795-802 (1998) PMID:9837969
